EC 6.1.1.26: pyrrolysine--tRNA(Pyl) ligase

Reaction catalysed:
- tRNA(Pyl) + L-pyrrolysine + ATP = L-pyrrolysyl-tRNA(Pyl) + AMP + diphosphate
Other names: PylRS; pyrrolysyl-tRNA synthetase
Comments:
- In organisms such as Methanosarcina barkeri that incorporate the modified amino acid pyrrolysine (Pyl) into certain methylamine methyltransferases, an unusual tRNA(Pyl), with a CUA anticodon, can be charged directly with pyrrolysine by this class II aminoacyl--tRNA ligase.
- Specific for pyrrolysine as substrate as it cannot be replaced by lysine or any of the other natural amino acids.
Class: Ligases (EC 6.-.-.-) > Forming carbon-oxygen bonds (EC 6.1.-.-) > Ligases forming aminoacyl-tRNA and related compounds (EC 6.1.1.-)
Rhea reactions: tRNA(Pyl) + L-pyrrolysine + ATP = L-pyrrolysyl-tRNA(Pyl) + AMP + diphosphate (RHEA:19277)

Swiss-Prot proteins (6 in 6 organisms):
- Methanococcoides burtonii (strain DSM 6242 / NBRC 107633 / OCM 468 / ACE-M): pylS (Q12UB6)
- Methanosarcina acetivorans (strain ATCC 35395 / DSM 2834 / JCM 12185 / C2A): pylS (Q8TUB8)
- Methanosarcina barkeri: pylS (Q6WRH6)
- Methanosarcina barkeri (strain Fusaro / DSM 804): pylS (Q46E77)
- Methanosarcina mazei (strain ATCC BAA-159 / DSM 3647 / Goe1 / Go1 / JCM 11833 / OCM 88) (Methanosarcina frisia): pylS (Q8PWY1)
- Methanosarcina thermophila: pylS (Q1L6A3)
